# Hydroxy fatty acids

SwissLipids class SLM:000501333.
Parent class: Fatty acyls and derivatives
ChEBI: CHEBI:24654
Subclasses: Hydroxy saturated fatty acids; Hydroxy monounsaturated fatty acids
Lipid structures in the class: 6